Reaction: 4-coumaroyl-CoA + agmatine = N-(4-guanidinobutyl)-4-hydroxycinnamamide + H(+) + CoA
Mass and charge balanced.

The same reaction in each source database:
- Rhea: 4-coumaroyl-CoA + agmatine = N-(4-guanidinobutyl)-4-hydroxycinnamamide + CoA + H(+)

Names: agmatine N(4)-coumaroyltransferase
EC numbers: 2.3.1.64 (agmatine N(4)-coumaroyltransferase)
Source identifiers: Rhea 13405
MetaNetX MNXR195649
